A compound

## Properties
  Formula: C10H13N4O7P
  Exact mass: 332.0522
  Mol weight: 332.21

## Reactions
  dITP + H2O <=> this compound + Diphosphate (R03531, EC 3.6.1.66)
  dIDP + H2O <=> this compound + Orthophosphate (R10235, EC 3.6.1.64)
  this compound + H2O <=> Deoxyinosine + Orthophosphate (R12958, EC 3.1.3.5, 3.1.3.89)

## Pathways
  Purine metabolism (map00230)
  Nucleotide metabolism (map01232)

Name of this compound: 2'-Deoxyinosine 5'-phosphate
KEGG compound C06196
Also called: dIMP

## Cross-references
  PubChem: 8446
  ChEBI: 28806
  PDB-CCD: DI[PDBj]
  J-GLOBAL: J205.494I
